EC 2.1.1.57: methyltransferase cap1

Other names: cap1-MTase; messenger RNA (nucleoside-2'-)-methyltransferase; mRNA (nucleoside-2'-O)-methyltransferase
Class: Transferases (EC 2.-.-.-) > Transferring one-carbon groups (EC 2.1.-.-) > Methyltransferases (EC 2.1.1.-)
Reaction catalysed:
- a 5'-end (N(7)-methyl 5'-triphosphoguanosine)-ribonucleoside in mRNA + S-adenosyl-L-methionine = a 5'-end (N(7)-methyl 5'-triphosphoguanosine)-(2'-O-methyl-ribonucleoside) in mRNA + S-adenosyl-L-homocysteine + H(+)
Rhea reactions: a 5'-end (N(7)-methyl 5'-triphosphoguanosine)-ribonucleoside in mRNA + S-adenosyl-L-methionine = a 5'-end (N(7)-methyl 5'-triphosphoguanosine)-(2'-O-methyl-ribonucleoside) in mRNA + S-adenosyl-L-homocysteine + H(+) (RHEA:67020)
Comments:
- This enzyme catalyzes the methylation of the ribose on the first transcribed nucleotide of mRNA or snRNA molecules.
- This methylation event is known as cap1, and occurs in all mRNAs and snRNAs of higher eukaryotes, including insects, vertebrates and their viruses.
- The human enzyme can also methylate mRNA molecules that lack methylation on the capping 5'-triphosphoguanosine.
- Formerly EC 2.1.1.58.
Cofactors recorded on its proteins: Mn(2+) (46), Mg(2+) (28), Zn(2+) (4)

Swiss-Prot proteins (122 in 122 organisms):
- Ailuropoda melanoleuca (Giant panda): CMTR1 (D2HRF1)
- Alkhumra hemorrhagic fever virus (ALKV) (Alkhurma hemorrhagic fever virus): Q91B85
- Alphamesonivirus 1 (isolate Aedes harrisoni/Cote d'Ivoire/C79/2004) (CAVV) (Cavally virus (isolate C79)): pp1ab (F8RL29)
- Autographa californica nuclear polyhedrosis virus (AcMNPV): P41469
- Avian infectious bronchitis virus (strain Beaudette CK) (IBV): rep (P0C6Y2)
- Avian infectious bronchitis virus (strain Beaudette) (IBV): rep (P0C6Y1)
- Avian infectious bronchitis virus (strain M41) (IBV): rep (P0C6Y3)
- Banzi virus (BANV): C8XPA8
- Bat coronavirus 133/2005 (BtCoV) (BtCoV/133/2005): rep (P0C6W1)
- Bat coronavirus 279/2005 (BtCoV) (BtCoV/279/2005): rep (P0C6V9)
- Bat coronavirus 512/2005 (BtCoV) (BtCoV/512/2005): rep (P0C6W0)
- Bat coronavirus HKU3 (BtCoV) (SARS-like coronavirus HKU3): rep (P0C6W2)
- Bat coronavirus HKU4 (BtCoV) (BtCoV/HKU4/2004): rep (P0C6W3)
- Bat coronavirus HKU5 (BtCoV) (BtCoV/HKU5/2004): rep (P0C6W4)
- Bat coronavirus HKU9 (BtCoV) (BtCoV/HKU9): rep (P0C6W5)
- Bat coronavirus Rp3/2004 (BtCoV/Rp3/2004) (SARS-like coronavirus Rp3): rep (P0C6W6)
- Bos taurus (Bovine): CMTR1 (A2VE39)
- Bovine coronavirus (strain 98TXSF-110-ENT) (BCoV-ENT) (BCV): rep (P0C6W7)
- Bovine coronavirus (strain 98TXSF-110-LUN) (BCoV-LUN) (BCV): rep (P0C6W8)
- Bovine coronavirus (strain Mebus) (BCoV) (BCV): rep (P0C6W9)
- Bovine coronavirus (strain Quebec) (BCoV) (BCV): rep (P0C6X0)
- Bussuquara virus (BUSV): Q32ZE0
- Caenorhabditis briggsae: CBG20906 (A8XYX2)
- Caenorhabditis elegans: cmtr-1 (Q9NAA5)
- Danio rerio (Zebrafish) (Brachydanio rerio): cmtr1 (Q803R5)
- Dengue virus type 1 (strain Brazil/97-11/1997) (DENV-1): P27909
- Dengue virus type 1 (strain Nauru/West Pac/1974) (DENV-1): P17763
- Dengue virus type 1 (strain Singapore/S275/1990) (DENV-1): P33478
- Dengue virus type 2 (isolate Thailand/0168/1979) (DENV-2): P14337
- Dengue virus type 2 (strain 16681-PDK53) (DENV-2): P29991
- Dengue virus type 2 (strain Jamaica/1409/1983) (DENV-2): P07564
- Dengue virus type 2 (strain Peru/IQT2913/1996) (DENV-2): Q9WDA6
- Dengue virus type 2 (strain Puerto Rico/PR159-S1/1969) (DENV-2): P12823
- Dengue virus type 2 (strain Thailand/16681/1984) (DENV-2): P29990
- Dengue virus type 2 (strain Thailand/NGS-C/1944) (DENV-2): P14340
- Dengue virus type 3 (strain China/80-2/1980) (DENV-3): Q99D35
- Dengue virus type 3 (strain Martinique/1243/1999) (DENV-3): pol (Q6YMS3)
- Dengue virus type 3 (strain Philippines/H87/1956) (DENV-3): P27915
- Dengue virus type 3 (strain Singapore/8120/1995) (DENV-3): Q5UB51
- Dengue virus type 3 (strain Sri Lanka/1266/2000) (DENV-3): pol (Q6YMS4)
- Dengue virus type 4 (strain Dominica/814669/1981) (DENV-4): P09866
- Dengue virus type 4 (strain Philippines/H241/1956) (DENV-4): Q58HT7
- Dengue virus type 4 (strain Singapore/8976/1995) (DENV-4): Q5UCB8
- Dengue virus type 4 (strain Thailand/0348/1991) (DENV-4): Q2YHF0
- Dengue virus type 4 (strain Thailand/0476/1997) (DENV-4): Q2YHF2
- Dictyostelium discoideum (Social amoeba): DDB_G0279593 (Q54WR1)
- Drosophila melanogaster (Fruit fly): Cmtr1 (Q9W4N2)
- Edge Hill virus (EHV): C8XPB2
- Eidolon helvum bat coronavirus CMR704-P12 (Ei-BatCoV_C704): rep (A0A2Z4EVM4)
- Feline coronavirus (strain FIPV WSU-79/1146) (FCoV): rep (Q98VG9)
- Fowlpox virus (strain NVSL) (FPV): OPG102 (P15916)
- Homo sapiens (Human): CMTR1 (Q8N1G2)
- Human coronavirus 229E (HCoV-229E): rep (P0C6X1)
- Human coronavirus HKU1 (isolate N1) (HCoV-HKU1): rep (P0C6X2)
- Human coronavirus HKU1 (isolate N2) (HCoV-HKU1): rep (P0C6X3)
- Human coronavirus HKU1 (isolate N5) (HCoV-HKU1): rep (P0C6X4)
- Human coronavirus NL63 (HCoV-NL63): rep (P0C6X5)
- Human coronavirus OC43 (HCoV-OC43): rep (P0C6X6)
- Ilheus virus (ILHV): Q32ZD7
- Japanese encephalitis virus (strain Jaoars982) (JEV): P32886
- Japanese encephalitis virus (strain M28) (JEV): G3FEX6
- Japanese encephalitis virus (strain SA(v)) (JEV): P19110
- Japanese encephalitis virus (strain SA-14) (JEV): P27395
- Kokobera virus (KOKV): Q32ZD5
- Kunjin virus (strain MRM61C): P14335
- Kyasanur forest disease virus (KFDV): D7RF80
- Langat virus (strain TP21): P29837
- Leishmania braziliensis: LbrM35_V2.7020 (A4HQI9)
- Leishmania major: LmjF36.6660 (Q4Q089)
- Louping ill virus (LIV): P22338
- Louping ill virus (isolate Grouses/Scotland/K/1980) (LIV): P35765
- Middle East respiratory syndrome-related coronavirus (isolate United Kingdom/H123990006/2012) (MERS-CoV) (Betacoronavirus England 1): rep (K9N7C7)
- Monkeypox virus (MPXV): OPG102 (A0A7H0DN74)
- Mosquito cell fusing agent (CFA flavivirus): P33515
- Murine coronavirus (strain 2) (MHV-2) (Murine hepatitis virus): rep (P0C6X8)
- Murine coronavirus (strain A59) (MHV-A59) (Murine hepatitis virus): rep (P0C6X9)
- Murine coronavirus (strain JHM) (MHV-JHM) (Murine hepatitis virus): rep (P0C6Y0)
- Murray valley encephalitis virus (strain MVE-1-51) (MVEV): P05769
- Mus musculus (Mouse): Cmtr1 (Q9DBC3)
- Myxoma virus (strain Lausanne) (MYXV): OPG102 (P68544)
- Myxoma virus (strain Uriarra) (MYXV): OPG102 (P68545)
- Omsk hemorrhagic fever virus (OHFV): Q7T6D2
- Pacific salmon nidovirus (PsNV): rep (A0AAE6IRP8)
- Pongo abelii (Sumatran orangutan) (Pongo pygmaeus abelii): CMTR1 (Q5R981)
- Porcine epidemic diarrhea virus (strain CV777) (PEDV): rep (P0C6Y4)
- Porcine transmissible gastroenteritis coronavirus (strain Purdue) (TGEV): rep (P0C6Y5)
- Rattus norvegicus (Rat): Cmtr1 (Q5U2Z5)
- Rocio virus (ROCV): Q32ZD4
- Severe acute respiratory syndrome coronavirus (SARS-CoV): rep (P0C6X7)
- Severe acute respiratory syndrome coronavirus 2 (2019-nCoV) (SARS-CoV-2): rep (P0DTD1)
- Sheeppox virus (strain KS-1) (SPPV) (Capripoxvirus (strain KS-1)): OPG102 (P19748)
- St. louis encephalitis virus (strain MS1-7): P09732
- Swinepox virus (strain Kasza) (SWPV): OPG102 (P23334)
- Tembusu virus (TMUV): G1CRV4
- Tick-borne encephalitis virus (strain Hypr) (TBEV): Q01299
- Tick-borne encephalitis virus European subtype (strain Neudoerfl) (NEUV) (Neudoerfl virus): P14336
- Tick-borne encephalitis virus Far Eastern subtype (strain Sofjin) (SOFV) (Sofjin virus): P07720
- Tick-borne powassan virus (strain LB) (POWV) (Powassan virus): Q04538
- Trypanosoma brucei brucei (strain 927/4 GUTat10.1): MTR1 (Q38AH0)
- Trypanosoma cruzi (strain CL Brener): Tc00.1047053506247.320 (Q4E123)
- Usutu virus (USUV): Q5WPU5
- Vaccinia virus (strain Ankara) (VACV): OPG102 (Q76ZT1)
- Vaccinia virus (strain Copenhagen) (VACV): OPG102 (P21033)
- Vaccinia virus (strain Western Reserve) (VACV) (Vaccinia virus (strain WR)): OPG102 (P07617)
- Variola virus (isolate Human/India/Ind3/1967) (VARV) (Smallpox virus): OPG102 (P33052)
- Wesselsbron virus (WSLV): C5H431
- West Nile virus (WNV): P06935
- West Nile virus (strain NY-99) (WNV) (West Nile virus (strain NY-1999)): GP1 (Q9Q6P4)
- White bream virus (isolate Blicca bjoerkna L./Germany/DF24/00) (WBV): rep (Q008X6)
- Xenopus laevis (African clawed frog): cmtr1 (Q6GQ76)
- Yellow fever virus (isolate Angola/14FA/1971) (YFV): Q1X881
- Yellow fever virus (isolate Ethiopia/Couma/1961) (YFV): Q074N0
- Yellow fever virus (isolate Ivory Coast/1999) (YFV): Q6J3P1
- Yellow fever virus (isolate Ivory Coast/85-82H/1982) (YFV): Q98803
- Yellow fever virus (isolate Uganda/A7094A4/1948) (YFV): Q1X880
- Yellow fever virus (strain 17D vaccine) (YFV): P03314
- Yellow fever virus (strain French neurotropic vaccine FNV) (YFV): Q89277
- Yellow fever virus (strain Ghana/Asibi/1927) (YFV): Q6DV88
- Yellow fever virus (strain Trinidad/TRINID79A/1979) (YFV): Q9YRV3
- Zika virus (ZIKV): Q32ZE1
- Zika virus (isolate ZIKV/Human/Cambodia/FSS13025/2010) (ZIKV): A0A142I5B9
- Zika virus (isolate ZIKV/Human/French Polynesia/10087PF/2013) (ZIKV): A0A024B7W1
